Reaction: Reduced flavin + O2 + 3-Hydroxy-Flavanones = Flavin + 3-5-Dihydroxy-Flavanones + H2O
Not balanced or not checked.

The same reaction in each source database:
- ModelSEED: O2 + Reduced flavin + 3-Hydroxy-Flavanones = H2O + Flavin + 3-5-Dihydroxy-Flavanones

Names: 3' hydroxy flavanone 5'-hydroxylase

Source identifiers: ModelSEED rxn43848
MetaNetX MNXR185406
